A KEGG ortholog group

[Diseases]
- Autosomal recessive intellectual developmental disorder (H00768)

[Functional classification]
- KEGG Orthology (KO) > Brite Hierarchies > Protein families: genetic information processing > Translation factors
- KEGG Orthology (KO) > Brite Hierarchies > Protein families: signaling and cellular processes > Exosome
- Translation factors > Eukaryotic type > Initiation factors > eIF-3
- Exosome > Exosomal proteins > Exosomal proteins of haemopoietic cells  (B-cell, T-cell, DC-cell, reticulocyte, and mast cell)
- Exosome > Exosomal proteins > Exosomal proteins of microglial cells

Name of this ortholog: translation initiation factor 3 subunit F
KEGG ortholog K03249
Symbol: EIF3F

[Genes in model organisms]
- Homo sapiens (human): EIF3F
- Mus musculus (house mouse): Eif3f
- Drosophila melanogaster (fruit fly): eIF3f2, eIF3f1
- Caenorhabditis elegans (nematode): eif-3.F
- Arabidopsis thaliana (thale cress): EIF2
- Rattus norvegicus (rat): Eif3f
- Danio rerio (zebrafish): eif3f
- Schizosaccharomyces pombe (fission yeast): tif306
- Oryza sativa japonica (Japanese rice): 4337552

[Cross-references]
- GO: 0003743

[References]
- Hershey JW et al. Conservation and diversity in the structure of translation initiation factor EIF3 from humans and yeast. Biochimie 78:903-7 (1996) PMID:9150866
- Moretti J et al. The translation initiation factor 3f (eIF3f) exhibits a deubiquitinase activity regulating Notch activation. PLoS Biol 8:e1000545 (2010) doi:10.1371/journal.pbio.1000545
